Automatic matches of the figure's words to Homo sapiens gene names (unchecked): CAT, VCAM1, ICAM1, EGFR

Caption: Role of oxidative stress and NRF2/KEAP1/ARE pathway in the multiplex diabetic nephropathy pathophysiology. DM associated with multifarious risk factors through persistent hyperglycemia, inflammation and OS, can instigate renal integrative glomerular barrier complex dysfunction (IGBC). IGBC is mainly formed by endothelial cells, the glomerular basement membrane (GBM), podocytes, tubular epithelial and mesangial cells. Each of these cells under influence of the disruptive mechanism mentioned above, produce factors and activate intricate pathways that have individual or entangled repercussion, which finally leads to impairment of the renal filtration unit. The major targets of OS are the fenestrated glomerular endothelial cells and the podocytes cells. Here, ER and mitochondrial stress enhances transcriptional activation of the NRF2/KEAP1/ARE pathway which can lead to a beneficial antioxidant response.
Paper: Oxidative Stress and NRF2/KEAP1/ARE Pathway in Diabetic Kidney Disease (DKD): New Perspectives. Daniela Maria Tanase, et al. Biomolecules. 2022 Sep;12(9):1227. PMC9496369, F1
Pathway figure: Oxidative Stress and NRF2/KEAP1/ARE Pathway in Diabetic Kidney Disease (DKD): New Perspectives
